Ligand: Tff2
Organism: Mus musculus
Protein name: Trefoil factor 2

Receptors in cell-cell communication lists:
Cxcr4 (C-X-C chemokine receptor type 4): listed by ConnectomeDB2025, LIANA mouse consensus; PMID 19064997, 23183167
Muc6 (Mucin-6): listed by CellTalkDB, LIANA mouse consensus; PMID 26201258